Nol6 (MGI:MGI:2140151)
GO-CAM causal activity model. Organism: Mus musculus.

Other statements:
- Nol6 (located in nucleolus) [direct assay: PMID 11895476]